MNXR203789: reaction in the MetaNetX namespace

Reaction: AH2 (MNXM1105763) + 3,3',5,5'-tetraiodothyronamine (MNXM9943) = iodide (MNXM1371248) + A (MNXM35) + 3,3',5'-triiodothyronamine (MNXM8089)
Not balanced or not checked.
Compounds:
- AH2 (MNXM1105763; chebi:17499), H4*, charge 0, SMILES [H][*]([H])([H])[H]
- 3,3',5,5'-tetraiodothyronamine (MNXM9943; chebi:233344), C14H12I4NO2, charge 1, SMILES [NH3+]CCC1=CC(I)=C(OC2=CC(I)=C(O)C(I)=C2)C(I)=C1
- iodide (MNXM1371248; chebi:16382), I, charge -1, SMILES [I-]
- A (MNXM35; chebi:13193), H4*, charge 0, SMILES [H][*]([H])([H])[H]
- 3,3',5'-triiodothyronamine (MNXM8089; chebi:233343), C14H13I3NO2, charge 1, SMILES [NH3+]CCC1=CC(I)=C(OC2=CC(I)=C(O)C(I)=C2)C=C1

The same reaction in each source database:
- Rhea 83807: 3,3',5'-triiodothyronamine + iodide + A + H(+) = 3,3',5,5'-tetraiodothyronamine + AH2
